Reaction: O2 + 2-Oxoglutarate + L-prolyl-[hypoxia-inducible factor alpha subunit] <-> CO2 + Succinate + trans-4-hydroxy-L-prolyl-[hypoxia-inducible factor alpha subunit] (SABIO-RK)

Homo sapiens: hypoxia-inducible factor-proline dioxygenase (EC 1.14.11.29), EGLN1 (Q9GZT9). Source: A genetic mechanism for Tibetan high-altitude adaptation (PMID 25129147).
  - O2 + L-prolyl-[hypoxia-inducible factor alpha subunit] + 2-Oxoglutarate => Succinate + CO2 + trans-4-hydroxy-L-prolyl-[hypoxia-inducible factor alpha subunit]; tissue blood; recombinant; pH 7.8, 37 °C; Km(L-prolyl-[hypoxia-inducible factor alpha subunit]) 7e-08 ± 2e-08 M, Km(O2) 0.00015 ± 5e-05 M
  - O2 + L-prolyl-[hypoxia-inducible factor alpha subunit] + 2-Oxoglutarate => trans-4-hydroxy-L-prolyl-[hypoxia-inducible factor alpha subunit] + Succinate + CO2; tissue blood
  - L-prolyl-[hypoxia-inducible factor alpha subunit] + 2-Oxoglutarate + O2 => CO2 + trans-4-hydroxy-L-prolyl-[hypoxia-inducible factor alpha subunit] + Succinate; tissue blood
  - L-prolyl-[hypoxia-inducible factor alpha subunit] + 2-Oxoglutarate + O2 => Succinate + CO2 + trans-4-hydroxy-L-prolyl-[hypoxia-inducible factor alpha subunit]; tissue blood